ROCK2 (Rho associated coiled-coil containing protein kinase 2)
Bos taurus, PhosphoSitePlus regulatory sites

Protein type: EC 2.7.11.1; KINASE; Kinase, protein; Protein kinase, AGC; Protein kinase, Ser/Thr (non-receptor)
UniProt: Q28021

Modified sites with a known effect (4):
- T967 phosphorylation: ELTEKDAtIASLEET | function: enzymatic activity, induced | process: cell cycle regulation | note: alanine mutation of all 4 sites | PMID 17446864
- S1099 phosphorylation: QAQIAEEsQIRIELQ | function: enzymatic activity, induced | process: cell cycle regulation | note: alanine mutation of all 4 sites | PMID 17446864
- S1133 phosphorylation: LHIGLDSsSIGSGPG | function: enzymatic activity, induced | process: cell cycle regulation | note: alanine mutation of all 4 sites | PMID 17446864
- S1374 phosphorylation: MKIQQNQsIRRPSRQ | function: enzymatic activity, induced | process: cell cycle regulation | note: alanine mutation of all 4 sites | PMID 17446864
